MNXR117085: sulfoacetate-CoA ligase (AMP-forming)

Reaction: diphosphate + sulfoacetyl-CoA + AMP = sulfoacetate + ATP + CoA
Mass and charge balanced.
EC numbers: 6.2.1; 6.2.1.-

The same reaction in each source database:
- KEGG R13030: Sulfoacetate + CoA + ATP <=> Sulfoacetyl-CoA + AMP + Diphosphate
- MetaCyc RXN-11673: sulfoacetate + coenzyme A + ATP => sulfoacetyl-CoA + AMP + diphosphate
- Rhea 75003: sulfoacetate + ATP + CoA = sulfoacetyl-CoA + AMP + diphosphate
- ModelSEED rxn22042 (sulfoacetate-CoA ligase (AMP-forming); RXN-11673.c): ATP + CoA + Sulfoacetate = PPi + AMP + H+ + Sulfoacetyl-CoA
